One subsystem of iECH74115_1262, a genome-scale metabolic model of Escherichia coli O157:H7 str. EC4115: 46 reactions and 23 genes.

1. 1,4-alpha-D-glucan transport via diffusion (extracellular to periplasm) irreversible, EC 2.4.1.161
   1,4-alpha-D-glucan [extracellular space] -> 1,4-alpha-D-glucan [periplasm]
   Genes: malB
   MetaNetX MNXR94694

2. N-acetylneuraminate transport via diffusion (extracellular to periplasm)
   N-Acetylneuraminate [extracellular space] <-> N-Acetylneuraminate [periplasm]
   Genes: ECH74115_5815 or ompF or ompC
   Rhea 28994, 28993; MetaNetX MNXR95292

3. Adenosine transport via diffusion (extracellular to periplasm)
   Adenosine [extracellular space] <-> Adenosine [periplasm]
   Genes: tsx
   MetaNetX MNXR95460

4. Adenosylcobalimin transport via ton system (extermal)
   Adenosylcobalamin [extracellular space] + H+ [periplasm] -> Adenosylcobalamin [periplasm] + H+ [cytosol]
   Genes: btuB and (tonB and exbD and exbB)
   MetaNetX MNXR95472

5. Aerobactin secretion (to extracellular)
   Aerobactin minus Fe3 [periplasm] + H+ [periplasm] -> Aerobactin minus Fe3 [extracellular space] + H+ [cytosol]
   MetaNetX MNXR95929

6. Aerobactin transport via ton system (extracellular)
   Aerobactin [extracellular space] + H+ [periplasm] -> Aerobactin [periplasm] + H+ [cytosol]
   MetaNetX MNXR95930

7. Chloramphenicol transport via TolC system
   Chloramphenicol [periplasm] + H+ [periplasm] -> Chloramphenicol [extracellular space] + H+ [cytosol]
   Genes: acrA and acrD and tolC
   MetaNetX MNXR96809

8. Cobinamide transport via ton system (extermal)
   Cobinamide [extracellular space] + H+ [periplasm] -> Cobinamide [periplasm] + H+ [cytosol]
   Genes: btuB and (tonB and exbD and exbB)
   MetaNetX MNXR96468

9. Cob(1)alamin transport via ton system (extermal)
   Cob(I)alamin [extracellular space] + H+ [periplasm] -> Cob(I)alamin [periplasm] + H+ [cytosol]
   Genes: btuB and (tonB and exbD and exbB)
   MetaNetX MNXR96472

10. Copper transport out via proton antiport
   Cu+ [cytosol] + H+ [extracellular space] -> Cu+ [extracellular space] + H+ [cytosol]
   Genes: cusC and cusF and cusB and cusA
   MetaNetX MNXR96953

11. Deoxycytidine transport via diffusion (extracellular to periplasm)
   Deoxycytidine [extracellular space] <-> Deoxycytidine [periplasm]
   Genes: tsx
   MetaNetX MNXR97208

12. Fatty acid (dodecanoate) transport via facilitated irreversible diffusion (extracellular to periplasm)
   Dodecanoate (n-C12:0) [extracellular space] -> Dodecanoate (n-C12:0) [periplasm]
   Genes: ECH74115_3487
   MetaNetX MNXR97211

13. Deoxyadenosine transport via diffusion (extracellular to periplasm)
   Deoxyadenosine [extracellular space] <-> Deoxyadenosine [periplasm]
   Genes: tsx
   MetaNetX MNXR97081

14. Doxorubicin transport via TolC system
   Doxorubicin [periplasm] + H+ [periplasm] -> Doxorubicin [extracellular space] + H+ [cytosol]
   Genes: acrA and acrD and tolC
   MetaNetX MNXR97761

15. Coprogen transport via ton system (extracellular)
   Coprogen [extracellular space] + H+ [periplasm] -> Coprogen [periplasm] + H+ [cytosol]
   Genes: fhuE and (tonB and exbD and exbB)
   MetaNetX MNXR96875

16. Deoxyuridine transport via diffusion (extracellular to periplasm)
   Deoxyuridine [extracellular space] <-> Deoxyuridine [periplasm]
   Genes: tsx
   MetaNetX MNXR97819

17. Fe(III)hydroxamine transport via ton system (extracellular)
   Fe(III)hydroxamate [extracellular space] + H+ [periplasm] -> Fe(III)hydroxamate [periplasm] + H+ [cytosol]
   Genes: fhuA and (tonB and exbD and exbB)
   MetaNetX MNXR99521

18. Ferrichrome transport via ton system (extracellular)
   Ferrichrome [extracellular space] + H+ [periplasm] -> Ferrichrome [periplasm] + H+ [cytosol]
   Genes: fhuA and (tonB and exbD and exbB)
   MetaNetX MNXR99537

19. Fe-enterobactin transport via ton system (extracellular)
   Fe-enterobactin [extracellular space] + H+ [periplasm] -> Fe-enterobactin [periplasm] + H+ [cytosol]
   Genes: fepA and (tonB and exbD and exbB)
   MetaNetX MNXR99549

20. Ferroxamine transport via ton system (extracellular)
   Generic ferrioxamine-Fe-III [extracellular space] + H+ [periplasm] -> Generic ferrioxamine-Fe-III [periplasm] + H+ [cytosol]
   Genes: fhuA and (tonB and exbD and exbB)
   MetaNetX MNXR143102

21. Ferric 2,3-dihydroxybenzoylserine transport via ton system (extracellular)
   Ferric 2,3-dihydroxybenzoylserine [extracellular space] + H+ [periplasm] -> Ferric 2,3-dihydroxybenzoylserine [periplasm] + H+ [cytosol]
   Genes: (fiu and (tonB and exbD and exbB)) or (cirA and (tonB and exbD and exbB))
   MetaNetX MNXR99512

22. Fusidic acid transport via TolC system
   Fusidic acid [periplasm] + H+ [periplasm] -> Fusidic acid [extracellular space] + H+ [cytosol]
   Genes: acrA and acrD and tolC
   MetaNetX MNXR99718

23. Glucose transport via diffusion (extracellular to periplasm)
   D-Glucose [extracellular space] -> D-Glucose [periplasm]
   Genes: malB
   MetaNetX MNXR100188

24. Inosine transport via diffusion (extracellular to periplasm)
   Inosine [extracellular space] <-> Inosine [periplasm]
   Genes: tsx
   MetaNetX MNXR100849

25. Guanine transport via diffusion (extracellular to periplasm)
   Guanine [extracellular space] <-> Guanine [periplasm]
   Genes: tsx
   MetaNetX MNXR100465

26. MaltoseMaltotriose transport via diffusion (extracellular to periplasm) irreversible
   Maltose [extracellular space] -> Maltose [periplasm]
   Genes: malB
   Rhea 33173, 33172; MetaNetX MNXR101364

27. Maltohexaose transport via diffusion (extracellular to periplasm) irreversible
   Maltohexaose [extracellular space] -> Maltohexaose [periplasm]
   Genes: malB
   MetaNetX MNXR101354

28. MaltopentaoseMaltotriose transport via diffusion (extracellular to periplasm) irreversible
   Maltopentaose [extracellular space] -> Maltopentaose [periplasm]
   Genes: malB
   MetaNetX MNXR101356

29. Maltotriose transport via diffusion (extracellular to periplasm) irreversible
   Maltotriose [extracellular space] -> Maltotriose [periplasm]
   Genes: malB
   MetaNetX MNXR101359

30. MaltotetraoseMaltotriose transport via diffusion (extracellular to periplasm) irreversible
   Maltotetraose [extracellular space] -> Maltotetraose [periplasm]
   Genes: malB
   MetaNetX MNXR101361

31. Minocycline transport via TolC system
   H+ [periplasm] + Minocycline [periplasm] -> H+ [cytosol] + Minocycline [extracellular space]
   Genes: acrA and acrD and tolC
   MetaNetX MNXR101583

32. Myo-inositol phosphate transport via diffusion (extracellular to periplasm)
   Myo-Inositol hexakisphosphate [extracellular space] -> Myo-Inositol hexakisphosphate [periplasm]
   MetaNetX MNXR101585

33. Hexadecanoate transport via facilitated irreversible diffusion (extracellular to periplasm)
   Hexadecanoate (n-C16:0) [extracellular space] -> Hexadecanoate (n-C16:0) [periplasm]
   Genes: ECH74115_3487
   Rhea 45257, 45256; MetaNetX MNXR99101

34. Hexadecenoate transport via facilitated irreversible diffusion (extracellular to periplasm)
   Hexadecenoate (n-C16:1) [extracellular space] -> Hexadecenoate (n-C16:1) [periplasm]
   Genes: ECH74115_3487
   MetaNetX MNXR99102

35. Octadecanoate transport via facilitated irreversible diffusion (extracellular to periplasm)
   Octadecanoate (n-C18:0) [extracellular space] -> Octadecanoate (n-C18:0) [periplasm]
   Genes: ECH74115_3487
   Rhea 39807, 39808; MetaNetX MNXR99109

36. Octadecenoate (n-C18:1) transport via facilitated irreversible diffusion (extracellular to periplasm)
   Octadecenoate (n-C18:1) [extracellular space] -> Octadecenoate (n-C18:1) [periplasm]
   Genes: ECH74115_3487
   Rhea 33658, 33655; MetaNetX MNXR99110

37. Protoheme transport irreversible out via diffusion (periplasm to extracellular)
   Protoheme [periplasm] -> Protoheme [extracellular space]
   MetaNetX MNXR102625

38. Tetradecanoate transport via facilitated irreversible diffusion (extracellular to periplasm)
   Tetradecanoate (n-C14:0) [extracellular space] -> Tetradecanoate (n-C14:0) [periplasm]
   Genes: ECH74115_3487
   MetaNetX MNXR99092

39. Tetradecenoate transport via facilitated irreversible diffusion (extracellular to periplasm)
   Tetradecenoate (n-C14:1) [extracellular space] -> Tetradecenoate (n-C14:1) [periplasm]
   Genes: ECH74115_3487
   MetaNetX MNXR99096

40. Tetracycline transport via TolC system
   H+ [periplasm] + Tetracycline [periplasm] -> H+ [cytosol] + Tetracycline [extracellular space]
   Genes: acrA and acrD and tolC
   MetaNetX MNXR104977

41. Uridine transport via diffusion (extracellular to periplasm)
   Uridine [extracellular space] <-> Uridine [periplasm]
   Genes: tsx
   MetaNetX MNXR105165

42. 4-hydroxyphenylacetate transport via diffusion (extracellular to periplasm)
   4-Hydroxyphenylacetate [extracellular space] <-> 4-Hydroxyphenylacetate [periplasm]
   Genes: phoE or ompF or ompC
   MetaNetX MNXR95054

43. Novobiocin transport via diffusion (extracellular to periplasm)
   Novobiocin [extracellular space] <-> Novobiocin [periplasm]
   Genes: none (spontaneous)
   Rhea 35178, 35176; MetaNetX MNXR102008

44. Novobiocin transport via TolC system
   H+ [periplasm] + Novobiocin [periplasm] -> H+ [cytosol] + Novobiocin [extracellular space]
   Genes: acrA and acrD and tolC
   MetaNetX MNXR102009

45. Rifampin transport via diffusion (extracellular to periplasm)
   Rifampin [extracellular space] <-> Rifampin [periplasm]
   Genes: none (spontaneous)
   Rhea 35234, 35231; MetaNetX MNXR104014

46. Rifampin transport via TolC system
   H+ [periplasm] + Rifampin [periplasm] -> H+ [cytosol] + Rifampin [extracellular space]
   Genes: acrA and acrD and tolC
   MetaNetX MNXR104015

Genes: malB, ECH74115_5815, ompF, ompC, tsx, btuB, tonB, exbD, exbB, acrA, acrD, tolC, cusC, cusF, cusB, cusA, ECH74115_3487, fhuE, fhuA, fepA, fiu, cirA, phoE

Subsystem: Transport, Outer Membrane